Relations of Homo sapiens AANAT in KEGG, through Pathway Commons
These relations were computed from reaction records, so a cited paper may support only one of the underlying steps.

AANAT catalyses a step that follows the step catalysed by ACAA1 [PMID 6766863, 10722724, 11330072, 13084583]; ACOT12 [PMID 238571, 2901103, 8661026, 10843999, 14086739]; ACOT4; AWAT2; CHAT [PMID 8661026, 10861222]; CPT1A; CPT1B; CPT1C; CPT2; DLAT; ELOVL6; GCAT; GNPAT; GNPNAT1; LPCAT3; LPGAT1; MBOAT1; MBOAT7; SOAT1; TAFAZZIN.
AANAT catalyses a step that precedes the step catalysed by AACS [PMID 7061490, 8661026, 10722724, 10843999, 12623130, 13084583 and 2 more]; AASDHPPT [PMID 8661026, 11286508, 12815048]; ACAA1 [PMID 6766863, 10722724, 11330072, 13084583]; ACOT12 [PMID 238571, 2901103, 8661026, 10843999, 14086739]; AWAT2; CHAT [PMID 8661026, 10861222]; CPT1A [PMID 44, 3955080, 7551818, 7977144, 8214594, 8491807 and 32 more]; CPT1B [PMID 44, 3955080, 7551818, 7977144, 8214594, 8491807 and 32 more]; CPT1C [PMID 44, 3955080, 7551818, 7977144, 8214594, 8491807 and 31 more]; CPT2 [PMID 44, 1528846, 3955080, 7551818, 7977144, 8214594 and 32 more]; DLAT; ELOVL6; GCAT; GNPNAT1; SOAT1.